Complex: Keratin-8 - Keratin-18 dimer complex
Organism: Mus musculus
Complex Portal accession: CPX-5868
Also called: K8/K18 complex
Assembly: Heterodimer

Part of the intermediate filaments of the cytoskeleton. Mostly found in skin.

Properties: Acidic (type I) and basic (type II) keratin proteins bind each other to form acidic-basic heterodimers that have a tri-domain structure: a head, a central rod, and a tail domain. Heterodimers associate to make keratin filaments (heteropolymers).

Gene Ontology: keratin filament (GO:0045095)

Components:
1. Krt18 (Keratin, type I cytoskeletal 18, UniProt P05784), 1 copy
2. Krt8 (Keratin, type II cytoskeletal 8, UniProt P11679), 1 copy

Evidence: biological system reconstruction evidence based on orthology evidence used in manual assertion (ECO:0005544)
References: PMID 26181054, PMID 10852826